Organism: Mus musculus
Source: miRTarBase
Content: experimentally tested microRNA to target interactions; genes are those of the organism named

Weak evidence from HITS-CLIP聽, PMID 24038734 (2):
- Ankrd69 (ankyrin repeat domain 69)
- Dis3 (DIS3 homolog, exosome endoribonuclease and 3'-5' exoribonuclease)

microRNA: hsa-miR-640
